MNXR201355: reaction in the MetaNetX namespace

Reaction: reduced [NADPH--hemoprotein reductase] + 3-dehydro-6-deoxoteasterone + O2 = oxidized [NADPH--hemoprotein reductase] + 3-dehydro-6alpha-hydroxyteasterone + H2O
Not balanced or not checked.

The same reaction in each source database:
- Rhea 69947: 3-dehydro-6-deoxoteasterone + reduced [NADPH--hemoprotein reductase] + O2 = 3-dehydro-6alpha-hydroxyteasterone + oxidized [NADPH--hemoprotein reductase] + H2O + H(+)
